Nucleoplasm;Plasma membrane
Organism: Homo sapiens
Source: HPA subcellular, main location

Members (96):
1. ABCB4, ABCC9, ABHD3, APOLD1, ARAP1, ARHGAP23, ARK2C, ATP10D, ATP2A2, AVPI1, BEND6, BMPR2, BTBD18, BTN3A3, C14orf93, C2orf72, C8orf33, CACNA1C, CD83, CDK5, CIB1, CNGA4, CPA4, DVL1, FAM161B, FAM53A, FBXO38, FCMR, GFI1B, GFRAL, HUNK, IFFO2, IGFLR1, IQCE, KCNN2, L1CAM, MAP3K12, ME1, MLIP, MYO1E, NAB1, NEO1, NF1, NFE2L2, NGFR, NOTCH2, NOTCH3, NSD1, ODR4, OLFM4
2. OLR1, OPHN1, PALM, PALS1, PCDHA4, PCDHGA10, PCDHGA6, PCDHGB4, PDGFRA, PHF20L1, PKP1, PROM2, PURG, RALBP1, RASAL3, RHCE, RHD, SCN1A, SHANK3, SHISA6, SKAP1, SLC13A5, SLC19A3, SLC3A2, SLC8A1, SLC9A4, SPPL2B, SPRED3, STAC, STEAP4, SUN3, TBC1D8, TENM1, TMEM101, TMEM52, TMPRSS13, TOGARAM2, TP73, TRAPPC13, TRMT13, TRPM4, TSPAN5, TTYH1, VAMP5, ZDHHC5, ZGPAT